Ortholog: zinc finger and BTB domain-containing protein 21
KEGG ortholog K24805
Symbol: ZBTB21

Functional classification:
* KEGG Orthology (KO) > Brite Hierarchies > Protein families: genetic information processing > Transcription factors
* Transcription factors > Eukaryotic type > Zinc finger > Cys2His2 BTB-ZF factors

Genes in model organisms:
* Homo sapiens (human): ZBTB21
* Mus musculus (house mouse): Zbtb21
* Rattus norvegicus (rat): Zbtb21
* Danio rerio (zebrafish): zbtb21

References:
* Wang J et al. Novel human BTB/POZ domain-containing zinc finger protein ZNF295 is directly associated with ZFP161. Biochem Biophys Res Commun 327:615-27 (2005) PMID:15629158
